methylmalonyl-CoA mutase
Rhea reaction RHEA:22888

Enzyme classification: EC 5.4.99.2, methylmalonyl-CoA mutase
Equation: (R)-methylmalonyl-CoA = succinyl-CoA
Left side:
- (R)-methylmalonyl-CoA [(R)-methylmalonyl-CoA(5−)]: CHEBI:57326; formula C25H35N7O19P3S, charge -5; SMILES C[C@H](C(=O)[O-])C(=O)SCCNC(=O)CCNC(=O)[C@H](O)C(C)(C)COP(=O)([O-])OP(=O)([O-])OC[C@H]1O[C@@H](n2cnc3c(N)ncnc32)[C@H](O)[C@@H]1OP(=O)([O-])[O-]
Right side:
- succinyl-CoA [succinyl-CoA(5−)]: CHEBI:57292; formula C25H35N7O19P3S, charge -5; SMILES CC(C)(COP(=O)([O-])OP(=O)([O-])OC[C@H]1O[C@@H](n2cnc3c(N)ncnc32)[C@H](O)[C@@H]1OP(=O)([O-])[O-])[C@@H](O)C(=O)NCCC(=O)NCCSC(=O)CCC(=O)[O-]
Reaction SMILES (left to right): C[C@H](C(=O)[O-])C(=O)SCCNC(=O)CCNC(=O)[C@H](O)C(C)(C)COP(=O)([O-])OP(=O)([O-])OC[C@H]1O[C@@H](N2C=NC3=C2N=CN=C3N)[C@H](O)[C@@H]1OP(=O)([O-])[O-]>>CC(C)(COP(=O)([O-])OP(=O)([O-])OC[C@H]1O[C@@H](N2C=NC3=C2N=CN=C3N)[C@H](O)[C@@H]1OP(=O)([O-])[O-])[C@@H](O)C(=O)NCCC(=O)NCCSC(=O)CCC(=O)[O-]
Status: approved, chemically balanced.
Gene Ontology function: GO:0004494 methylmalonyl-CoA mutase activity
Cross-references: Reactome R-HSA-71010.4; M-CSA M0062; EcoCyc METHYLMALONYL-COA-MUT-RXN; MetaCyc METHYLMALONYL-COA-MUT-RXN; KEGG R00833

Enzymes curated in Swiss-Prot (22 proteins, 16 organisms):
- Cereibacter sphaeroides (strain ATCC 17023 / DSM 158 / JCM 6121 / CCUG 31486 / LMG 2827 / NBRC 12203 / NCIMB 8253 / ATH 2.4.1.) (Rhodobacter sphaeroides): mcm, Methylmalonyl-CoA mutase (Q3J4D7; physiological direction left-to-right; experimental; PMID:18819910)
- Escherichia coli (strain K12): scpA, Methylmalonyl-CoA mutase (P27253; experimental; PMID:10769117, PMID:11955068)
- Homo sapiens (Human): MMUT, Methylmalonyl-CoA mutase, mitochondrial (P22033; physiological direction left-to-right; experimental; PMID:1346616, PMID:1978672, PMID:21138732, PMID:24458, PMID:2453061, PMID:25125334, PMID:27167370, PMID:28101778, PMID:28943303, PMID:29056341)
- Mus musculus (Mouse): Mmut, Methylmalonyl-CoA mutase, mitochondrial (P16332; physiological direction left-to-right; experimental; PMID:1978672)
- Propionibacterium freudenreichii subsp. shermanii: mutA, Methylmalonyl-CoA mutase small subunit (P11652); mutB, Methylmalonyl-CoA mutase large subunit (P11653; physiological direction right-to-left; experimental; PMID:9772164)
- Rhizobium meliloti (strain 1021) (Ensifer meliloti) (Sinorhizobium meliloti): bhbA, Methylmalonyl-CoA mutase (O86028; experimental; PMID:12844209, PMID:9889346)
- Bos taurus (Bovine): MMUT, Methylmalonyl-CoA mutase, mitochondrial (Q9GK13; physiological direction left-to-right; by similarity)
- Caenorhabditis elegans: mmcm-1, Probable methylmalonyl-CoA mutase, mitochondrial (Q23381)
- Macaca fascicularis (Crab-eating macaque) (Cynomolgus monkey): MMUT, Methylmalonyl-CoA mutase, mitochondrial (Q8HXX1; physiological direction left-to-right; by similarity)
- Mycobacterium bovis (strain ATCC BAA-935 / AF2122/97): mutA, Probable methylmalonyl-CoA mutase small subunit (P65486); mutB, Probable methylmalonyl-CoA mutase large subunit (P65488)
- Mycobacterium tuberculosis (strain ATCC 25618 / H37Rv): mutB, Probable methylmalonyl-CoA mutase large subunit (P9WJK5); mutA, Probable methylmalonyl-CoA mutase small subunit (P9WJK7)
- Mycobacterium tuberculosis (strain CDC 1551 / Oshkosh): mutB, Probable methylmalonyl-CoA mutase large subunit (P9WJK4); mutA, Probable methylmalonyl-CoA mutase small subunit (P9WJK6)
- Pongo abelii (Sumatran orangutan) (Pongo pygmaeus abelii): MMUT, Methylmalonyl-CoA mutase, mitochondrial (Q5RFN2; physiological direction left-to-right; by similarity)
- Porphyromonas gingivalis (strain ATCC BAA-308 / W83): mutA, Methylmalonyl-CoA mutase small subunit (Q59676); mutB, Methylmalonyl-CoA mutase large subunit (Q59677)
- Streptomyces virginiae (Streptomyces cinnamonensis): mutA, Methylmalonyl-CoA mutase small subunit (Q05064); mutB, Methylmalonyl-CoA mutase large subunit (Q05065)
- Sus scrofa (Pig): MMUT, Methylmalonyl-CoA mutase, mitochondrial (Q8MI68; physiological direction left-to-right; by similarity)

Literature: PMID:1346616, PMID:12589497, PMID:21138732, PMID:2453061
